spx regulon
Bacillus subtilis 168, SubtiWiki

transcriptional regulator Spx

Function: negative and positive regulator of many genes
Locus: BSU_11500
References: PMID 15937167, 14597697, 15028674, 22904090, 29271514, 37251512

Activated targets (48):
Operon coaX-yacC-yacD-cysK
  - coaX (BSU_00700), pantothenate kinase
  - yacC (BSU_00710), putative disulfide bond chaperone
  - yacD (BSU_00720), unknown
  - cysK (BSU_00730), cysteine synthase
- ytvA (BSU_30340), blue light receptor, flavoprotein
- trxB (BSU_34790), thioredoxin reductase (NADPH)
Operon ctsR-mcsA-mcsB-clpC-radA-disA
  - ctsR (BSU_00830), transcription repressor
  - mcsA (BSU_00840), activator of McsB kinase activity
  - mcsB (BSU_00850), protein arginine kinase
  - clpC (BSU_00860), AAA unfoldase, ATPase subunit of the ClpC-ClpP protease
  - radA (BSU_00870), branch migration transferase, 6-O-methylguanine-DNA methyltransferase
  - disA (BSU_00880), DNA integrity scanning protein, has diadenylate cyclase activity
Operon msrA-msrB
  - msrA (BSU_21690), peptide methionine sulfoxide reductase
  - msrB (BSU_21680), peptide methionine sulfoxide reductase
Operon tpx-ytxK
  - tpx (BSU_29490), unknown
  - ytxK (BSU_29480), similar to SAM-dependent DNA-methyltransferase
Operon ylaA-ylaB-ylaC-ylaD
  - ylaA (BSU_14710), unknown
  - ylaB (BSU_14720), unknown
  - ylaC (BSU_14730), RNA polymerase ECF-type sigma factor YlaC
  - ylaD (BSU_14740), anti-Sigma (YlaC)
- yraA (BSU_27020), glyoxalase III-like enzyme
Operon yoyC-yojF-bshB2
  - yoyC (BSU_19479), unknown
  - yojF (BSU_19470), unknown
  - bshB2 (BSU_19460), N-acetylglucosamin-malate deacetylase
Operon yrrT-mtnN-mccA-mccB-yrhC
  - yrrT (BSU_27280), putative AdoMet-dependent methyltransferase
  - mtnN (BSU_27270), methylthioadenosine nucleosidase
  - mccA (BSU_27260), O-acetylserine-thiol-lyase
  - mccB (BSU_27250), cystathionine lyase/  homocysteine gamma-lyase
  - yrhC (BSU_27240), unknown
Operon ypjD-dapB-mgsA-bshB1-bshA-cca-birA
  - ypjD (BSU_22500), putative pyrophosphatase
  - dapB (BSU_22490), dihydrodipicolinate reductase (NADPH)
  - mgsA (BSU_22480), methylglyoxal synthase
  - bshB1 (BSU_22470), N-acetylglucosamine-malate deacetylase
  - bshA (BSU_22460), L-malic acid glycosyltransferase
  - cca (BSU_22450), tRNA nucleotidyltransferase
  - birA (BSU_22440), trigger enzyme
- yugT (BSU_31290), unknown
Operon nfrA-ywcH
  - nfrA (BSU_38110), FMN-containing NADPH-linked nitro/flavin reductase
  - ywcH (BSU_38100), unknown
- trxA (BSU_28500), thioredoxin
Operon yjbI-spxH
  - yjbI (BSU_11560), protein hydroperoxide peroxidase
  - spxH (BSU_11550), adaptor protein
Operon ytpP-ytpQ-ytpR
  - ytpP (BSU_29840), protein deCoAlase
  - ytpQ (BSU_29830), putative alternative coproporphyrinogen III oxidase
  - ytpR (BSU_29820), unknown
- yugJ (BSU_31370), furan aldehyde reductase
Operon panE-bshC
  - ylbQ (BSU_15110), ketopantoate reductase
  - bshC (BSU_15120), cysteine-adding enzyme

Repressed targets (5):
Operon srfAA-srfAB-comS-srfAC-srfAD
  - srfAA (BSU_03480), surfactin synthetase / competence
  - srfAB (BSU_03490), surfactin synthetase / competence
  - comS (BSU_03500), antiadaptor protein (anti-MecA)
  - srfAC (BSU_03510), surfactin synthetase / competence
  - srfAD (BSU_03520), surfactin synthetase / competence
